EC 2.1.1.202: multisite-specific tRNA:(cytosine-C5)-methyltransferase (BRENDA) (part 2 of 3)
Reaction: S-adenosyl-L-methionine + cytosine34 in tRNA precursor = S-adenosyl-L-homocysteine + 5-methylcytosine34 in tRNA precursor

Protein in Saccharomyces cerevisiae: NCL1 (P38205) [Motorin 1999, Brzezicha 2006]; studied in [King 2002, Redman 2006, Strobel 1986, Jiang 1997, Walbott 2007, Preston 2013]; gene Trm4 [Moon 2014]
Reaction and mechanism in Saccharomyces cerevisiae: S-adenosyl-L-methionine + cytosine34 in tRNA precursor = S-adenosyl-L-homocysteine + 5-methylcytosine34 in tRNA precursor (the formation of 5-methylcytosine34 is a strictly intron-dependent process) [Motorin 1999]; S-adenosyl-L-methionine + cytosine40 in tRNA precursor = S-adenosyl-L-homocysteine + 5-methylcytosine40 in tRNA precursor (the formation of 5-methylcytosine34 is a strictly intron-dependent process) [Motorin 1999]; S-adenosyl-L-methionine + cytosine48 in tRNA = S-adenosyl-L-homocysteine + 5-methylcytosine48 in tRNA (the formation of 5-methylcytosine48 is an intron-independent process) [Motorin 1999]; S-adenosyl-L-methionine + cytosine49 in tRNA = S-adenosyl-L-homocysteine + 5-methylcytosine49 in tRNA (the formation of 5-methylcytosine49 is an intron-independent process) [Motorin 1999]
Natural substrates and products in Saccharomyces cerevisiae: S-adenosyl-L-methionine + cytosine34 in tRNA -> S-adenosyl-L-homocysteine + 5-methylcytosine34 in tRNA (the enzyme is responsible for complete m5C methylation of yeast tRNA. The frequency of modification depends on the cytosine position in tRNA. At positions 34 and 40, m5C is found only in two yeast tRNAs (tRNALeu (CUA) and tRNAPhe (GAA), respectively), whereas most other elongator yeast tRNAs bear either m5C48 or m5C49, but never both in the same tRNA molecule) [Motorin 1999]; S-adenosyl-L-methionine + cytosine40 in tRNA -> S-adenosyl-L-homocysteine + 5-methylcytosine40 in tRNA (the enzyme is responsible for complete m5C methylation of yeast tRNA. The frequency of modification depends on the cytosine position in tRNA. At positions 34 and 40, m5C is found only in two yeast tRNAs (tRNALeu (CUA) and tRNAPhe (GAA), respectively), whereas most other elongator yeast tRNAs bear either m5C48 or m5C49, but never both in the same tRNA molecule) [Motorin 1999]; S-adenosyl-L-methionine + cytosine48 in tRNA -> S-adenosyl-L-homocysteine + 5-methylcytosine48 in tRNA (the enzyme is responsible for complete m5C methylation of yeast tRNA. The frequency of modification depends on the cytosine position in tRNA. At positions 34 and 40, m5C is found only in two yeast tRNAs (tRNALeu (CUA) and tRNAPhe (GAA), respectively), whereas most other elongator yeast tRNAs bear either m5C48 or m5C49, but never both in the same tRNA molecule) [Motorin 1999]; S-adenosyl-L-methionine + cytosine49 in tRNA -> S-adenosyl-L-homocysteine + 5-methylcytosine49 in tRNA (the enzyme is responsible for complete m5C methylation of yeast tRNA. The frequency of modification depends on the cytosine position in tRNA. At positions 34 and 40, m5C is found only in two yeast tRNAs (tRNALeu (CUA) and tRNAPhe (GAA), respectively), whereas most other elongator yeast tRNAs bear either m5C48 or m5C49, but never both in the same tRNA molecule) [Motorin 1999]; the enzyme Trm4 fabricate 5-methylcytosine (m5C) in RNA molecules utilizing a dual-cysteine catalytic mechanism [Moon 2014]; S-adenosyl-L-methionine + cytosine34 in tRNA -> S-adenosyl-L-homocysteine + 5-methylcytosine34 in tRNA (cf. EC 2.1.1.203) [Preston 2013]; S-adenosyl-L-methionine + cytosine40 in tRNA -> S-adenosyl-L-homocysteine + 5-methylcytosine40 in tRNA [Preston 2013]; S-adenosyl-L-methionine + cytosine48 in tRNA -> S-adenosyl-L-homocysteine + 5-methylcytosine48 in tRNA [Preston 2013]; S-adenosyl-L-methionine + cytosine48 in tRNAHis -> S-adenosyl-L-homocysteine + 5-methylcytosine48 in tRNAHis [Preston 2013]
Natural substrates and products in Saccharomyces cerevisiae: S-adenosyl-L-methionine + cytosine49 in tRNA -> S-adenosyl-L-homocysteine + 5-methylcytosine49 in tRNA [Preston 2013]; S-adenosyl-L-methionine + cytosine50 in tRNAHis -> S-adenosyl-L-homocysteine + 5-methylcytosine50 in tRNAHis [Preston 2013]
Substrates and products in Saccharomyces cerevisiae: S-adenosyl-L-methionine + cytosine34 in tRNA precursor -> S-adenosyl-L-homocysteine + 5-methylcytosine34 in tRNA precursor (mini-tRNALeu (composed of the anticodon stem-loop extended by the intron) is used to test the formation of m5C34. The formation of m5C34 is strictly intron dependent) [Motorin 1999]; S-adenosyl-L-methionine + cytosine40 in tRNA precursor -> S-adenosyl-L-homocysteine + 5-methylcytosine40 in tRNA precursor (mini-tRNAPhe (composed of the anticodon stem-loop extended by the intron) is used to test the formation of m5C40. The formation of m5C40 is strictly intron dependent) [Motorin 1999]; S-adenosyl-L-methionine + cytosine48 in tRNA -> S-adenosyl-L-homocysteine + 5-methylcytosine48 in tRNA (tRNATyr(GUA), tRNASer(AGA), and tRNAIle(UAU) are used to test the formation of m5C48) [Motorin 1999]; S-adenosyl-L-methionine + cytosine49 in tRNA -> S-adenosyl-L-homocysteine + 5-methylcytosine49 in tRNA (tRNAPhe(GAA) and tRNAAsp(GUC) are used to test the formation of m5C49) [Motorin 1999]; a catalytic model for the RNA m5C methyltransferases that utilizes both conserved cysteines. The TC-Cys is proposed to perform covalent catalysis while the PC-Cys plays an important role in product release [King 2002]; S-adenosyl-L-methionine + cytosine34 in tRNA precursor -> S-adenosyl-L-homocysteine + 5-methylcytosine34 in tRNA precursor (the entire intron, or the total precursor tRNA structure, is required for efficient suppressor function of the resultant mature tRNA. The reduced suppressor phenotype is correlated with lack of a 5-methylcytosine modification of the anticodon wobble base) [Strobel 1986]; S-adenosyl-L-methionine + cytosine40 in tRNA precursor -> S-adenosyl-L-homocysteine + 5-methylcytosine49 in tRNA precursor (the enzymatic formation of m5C at position 40 in the anticodon stem is strictly dependent on the presence of the intron. Enzymatic formation of m5C40 is independent of the whole architecture of the tRNA molecule and takes place on a minisubstrate composed of the anticodon stem nd loop of yeast tRNAPhe prolonged by its natural 19 nt intron) [Jiang 1997]; S-adenosyl-L-methionine + cytosine49 in tRNA -> S-adenosyl-L-homocysteine + 5-methylcytosine48 in tRNA (yeast tRNA(GAA)) [Jiang 1997]; S-adenosyl-L-methionine + cytosine34 in tRNA precursor -> S-adenosyl-L-homocysteine + 5-methylcytosine34 in tRNA precursor (yeast pre-tRNALeu) [Brzezicha 2006]; S-adenosyl-L-methionine + cytosine48 in tRNA -> S-adenosyl-L-homocysteine + 5-methylcytosine48 in tRNA (yeast tRNASer(AGE)) [Brzezicha 2006]
Substrates and products in Saccharomyces cerevisiae: S-adenosyl-L-methionine + cytosine49 in tRNA -> S-adenosyl-L-homocysteine + 5-methylcytosine49 in tRNA (yeast tRNAAsp(GUC)) [Brzezicha 2006]; Cys310 of motif VI is likely the nucleophilic catalyst of Trm4p [Walbott 2007]; the enzyme forms covalent complexes with previously methylated RNA requiring S-adenosyl-L-homocysteine, the removal of this metabolite results in the disassembly of preexisting complexes [Moon 2014]; S-adenosyl-L-methionine + cytosine48 in tRNAHis -> S-adenosyl-L-homocysteine + 5-methylcytosine48 in tRNAHis (purified tRNAHis, secondary structure of mature Saccharomyces cerevisiae tRNAHis, overview) [Preston 2013]; S-adenosyl-L-methionine + cytosine50 in tRNAHis -> S-adenosyl-L-homocysteine + 5-methylcytosine50 in tRNAHis (purified tRNAHis, secondary structure of mature Saccharomyces cerevisiae tRNAHis, overview) [Preston 2013]
Cofactors in Saccharomyces cerevisiae: S-adenosyl-L-methionine [Moon 2014, Preston 2013]
Activators (+) in Saccharomyces cerevisiae: levels of tRNAHis m5C increase following several nutrient starvation treatments of the BY4741 strain, Trm4 protein levels do not increase during starvation conditions [Preston 2013]
Function in Saccharomyces cerevisiae: malfunction (disruption of the ORF YBL024w leads to the complete absence of m5C in total yeast tRNA. No tRNA:m5C-methyltransferase activity towards all potential m5C methylation sites is detected in the extract of the disrupted yeast strain. The protein product of a single gene is responsible for complete m5C methylation of yeast tRNA) [Motorin 1999]; physiological function (the enzyme is responsible for complete m5C methylation of yeast tRNA) [Motorin 1999]; metabolism (formation of a covalent complex between dual-cysteine RNA:m5C methyltransferases and methylated RNA provides a unique means by which metabolic factors can influence RNA. By controlling the degree of formation of the enzyme-RNA covalent complex, S-adenosyl-L-homocysteine and pH are likely to influence the extent of m5C formation and the rate of release of methylated RNA from RNA:m5C methyltransferases. Metabolite-induced covalent complexes could plausibly affect the processing and function of m5C-containing RNAs) [Moon 2014]; four active-site residues critical for Trm4p-mediated tRNA methylation are also required for the formation of the denaturant-resistant complexes with m5C-containing RNA [Moon 2014]; malfunction (yeast strains depleted of tRNAHis guanylyltransferase accumulate uncharged tRNAHis lacking the G-1 residue and subsequently accumulate additional 5-methylcytidine (m5C) at residues C48 and C50 of tRNAHis, due to the activity of the m5Cmethyltransferase Trm4. The increase in tRNAHis m5C levels does not require loss of Thg1, loss of G-1 of tRNAHis, or cell death but is associated with growth arrest following different stress conditions. Substantially increased tRNAHis m5C levels occur after temperature-sensitive strains are grown at nonpermissive temperature, and after wild-type strains are grown to stationary phase, starved for required amino acids, or treated with rapamycin. More modest accumulations of m5C in tRNAHis occur after starvation for glucose and after starvation for uracil. In virtually all cases examined, the additional m5C on tRNAHis occurs while cells are fully viable, and the increase is neither due to the GCN4 pathway, nor to increased Trm4 levels, phenotypes, overview. The increased amount of m5C is specific to tRNAHis. tRNAVal(AAC), which also normally has unmodified C48 and C50 residues adjacent to m5C49, has only marginally increased levels of m5C 7 h after temperature shift in the fcp1-1ts mutant) [Preston 2013]; metabolism (the GCN4 pathway is not responsible for additional m5C levels on tRNAHis) [Preston 2013]
Function in Saccharomyces cerevisiae: tRNAHis m5C levels are unusually responsive to yeast growth conditions [Preston 2013]
Expression in Saccharomyces cerevisiae: levels of tRNAHis m5C increase following several nutrient starvation treatments of the BY4741 strain, Trm4 protein levels do not increase during starvation conditions [Preston 2013]
Variants in Saccharomyces cerevisiae: C424A (organism containing the C424A mutation is not viable) [King 2002]; C478A (organism containing the C478A mutation is viable) [King 2002]; C260A (the mutant enzyme forms stable RNA-protein complexes in vitro. The complexes are formed due to faulty product release by the modified Trm4p enzyme and contain only natural ribonucleotides within the RNA) [Redman 2006]; C260S (the mutant enzyme forms stable RNA-protein complexes in vitro. The complexes are formed due to faulty product release by the modified Trm4p enzyme and contain only natural ribonucleotides within the RNA) [Redman 2006]; C310A (the mutant shows only a slightly lower affinity for RNA compared to wild-type Trm4p. The C310A mutant of Trm4p is unable to bind RNA covalently as well as to transfer the methyl group from SAM to the RNA substrate since no activity was detectable) [Walbott 2007]
Subunits in Saccharomyces cerevisiae: x * 77879, calculated from sequence [Motorin 1999]; x * 80200, calculated from sequence, including Hi26- and thrombin cleavage sequences [Motorin 1999]; x * 82200, SDS-PAGE, recombinant enzyme including Hi26- and thrombin cleavage sequences [Motorin 1999]
Molecular weight in Saccharomyces cerevisiae: 77879 Da (x * 77879, calculated from sequence) [Motorin 1999]; 80200 Da (x * 80200, calculated from sequence, including Hi26- and thrombin cleavage sequences) [Motorin 1999]; 82200 Da (x * 82200, SDS-PAGE, recombinant enzyme including Hi26- and thrombin cleavage sequences) [Motorin 1999]
pH optimum in Saccharomyces cerevisiae: 8 (assay at) [Motorin 1999, Jiang 1997]; 7.5 (assay at) [Brzezicha 2006]; 5.5-6.5 (maximal formation of Trm4p-RNA complexes observed in the pH range of 5.5-6.5) [Moon 2014]
Temperature optimum in Saccharomyces cerevisiae: 30 °C (assay at) [Motorin 1999, Jiang 1997, Brzezicha 2006]
Cloning in Saccharomyces cerevisiae: inserted in the expression vector pET28b, and the corresponding protein is hyperexpressed in Escherichia coli BL21(DE3) [Motorin 1999]
Purification in Saccharomyces cerevisiae: recombinant Ybl024p is purified to apparent homogeneity by one-step affinity chromatography on Ni21-NTA-agarose column [Motorin 1999]
Names used in Saccharomyces cerevisiae: multisite-specific tRNA:m5C-methyltransferase [Motorin 1999]; TRM4 (gene name, gene corresponding to ORF YBL024w) [Motorin 1999]; tRNA:m5C-methyltransferase [Motorin 1999]; Ncl1p [King 2002]; TRM4 [Brzezicha 2006, Preston 2013]; Trm4p [Walbott 2007, Moon 2014]; RNA:m5C methyltransferase [Moon 2014]

Protein in Arabidopsis thaliana: two putative TRM4/NSUN2 paralogues, TRM4A and TRM4B [Burgess 2015]; studied in [Cui 2017]
Natural substrates and products in Arabidopsis thaliana: identification of single-nucleotide resolution of cytosine 5-methylation sites in non-coding ribosomal RNAs and transfer RNAs of all three subcellular transcriptomes across six diverse species, overview. The enzyme does not methylate cytosines at structural positions C47, C48, C49 and C72. Identification of modified cytosines in Arabidopsis thaliana nuclear transcribed tRNAs which are dependent on RMTases TRDMT1 and TRM4B. No cytosine 5-methylation sites are detected in Arabidopsis chloroplast or mitochondrial tRNAs, which is in contrast to animal mitochondrial tRNAs [Burgess 2015]; S-adenosyl-L-methionine + cytosine in tRNA precursor -> S-adenosyl-L-homocysteine + 5-methylcytosine in tRNA precursor [Cui 2017]
Substrates and products in Arabidopsis thaliana: motif I is essential for methyltransferase activity and is required for S-adenosyl-L-methionine binding and catalysis. Enzyme variant Trm4a is lacking motif I in contrast to enzyme variant Trm4b [Burgess 2015]
Cofactors in Arabidopsis thaliana: S-adenosyl-L-methionine [Burgess 2015, Cui 2017]
Function in Arabidopsis thaliana: evolution (Identification of m5C sites in nuclear, chloroplast and mitochondrial tRNAs. 39 cytosine 5-methylation sites are identified at 5 structural positions and are located in tRNA secondary structure at positions C38, C48, C49, C50 and C72, pattern of methylation in individual tRNA isodecoders, overview. Identification of single-nucleotide resolution of cytosine 5-methylation sites in non-coding ribosomal RNAs and transfer RNAs of all three subcellular transcriptomes across six diverse species. Both the nucleotide position and percent methylation of tRNAs and rRNAs cytosine 5-methylation sites are conserved across all species analysed, overview) [Burgess 2015]; malfunction (in trm4a defective mutants, the cytosine 5-methylation profile is the same as wild-type, showing that TRM4A is not required for methylation of any of the detected tRNAs. In contrast for trm4b-1 and trm4b-2 mutants, a total of 18 sites have no detectable methylation and 7 sites have reduced methylation when compared to wild-type, the sites are corresponding to structural positions C48, C49, and C50. trdmt1/trm4b double mutants are hypersensitive to the antibiotic hygromycin B) [Burgess 2015]; physiological function (post-transcriptional methylation of RNA cytosine residues to 5-methylcytosine is an important modification that regulates RNA metabolism. Nuclear tRNA methylation requires two evolutionarily conserved methyltransferases, TRDMT1 and TRM4B) [Burgess 2015]; malfunction (mutations in TRM4B display defects in root development and decreased m5C peaks. TRM4B affects the transcript levels of the genes involved in root development, which is positively correlated with their mRNA stability and m5C levels) [Cui 2017]; physiological function (TRM4B encodes a potential mRNA m5C methyltransferase (RCMT). 5-methylcytosine (m5C) is a DNA modification predominantly reported in abundant non-coding RNAs in both prokaryotes and eukaryotes. tRNA-specific methyltransferase 4B (TRM4B) serves as a potential mRNA m5C methyltransferase. Transcriptome-wide profiling of m5C RNA in Arabidopsis thaliana is made by applying m5C RNA immunoprecipitation followed by a deepsequencing approach (m5C-RIP-seq). LC-MS/MS and dot blot analyses reveal a dynamic pattern of m5C mRNA modification in various tissues and at different developmental stages. m5C-RIP-seq analysis identified 6045m5C peaks in 4465 expressed genes in young seedlings. m5C is enriched in coding sequences with two peaks located immediately after start codons and before stop codons, and is associated with mRNAs with low translation activity. An RNA (cytosine-5)-methyltransferase, tRNA-specific methyltransferase 4B (TRM4B), exhibits m5C RNA methyltransferase activity positively correlated with transcript levels of genes in root development. m5C in mRNA is an epitranscriptome marker in Arabidopsis thaliana, and the regulation of this modification is an integral part of gene regulatory networks underlying plant development) [Cui 2017]
Localisation in Arabidopsis thaliana: nucleus [Burgess 2015]; nucleolus [Cui 2017]
Source tissue in Arabidopsis thaliana: cauline leaf [Cui 2017]; flower [Cui 2017]; flower bud [Cui 2017]; transcriptome-wide profiling of m5C RNA in Arabidopsis thaliana is made by applying m5C RNA immunoprecipitation followed by a deepsequencing approach (m5C-RIP-seq). LC-MS/MS and dot blot analyses reveal a dynamic pattern of m5C mRNA modification in various tissues and at different developmental stages. m5C-RIP-seq analysis identified 6045m5C peaks in 4465 expressed genes in young seedlings. m5C is enriched in coding sequences with two peaks located immediately after start codons and before stop codons, and is associated with mRNAs with low translation activity. Spatial change in m5C levels in different tissues [Cui 2017]; root [Cui 2017]; rosette leaf [Cui 2017]; seedling (slightly increasing trend of m5C modification in mRNA from 3- to 15-day-old whole seedlings undergoing vegetative, floral transitional, and reproductive stages) [Cui 2017]; silique [Cui 2017]; stem [Cui 2017]
Variants in Arabidopsis thaliana: generation of Arabidopsis thaliana T-DNA insertion mutants of potential mRNA m5C methyltransferases (RCMTs), and of single mutants of TRM4B, trm4b-3 and trm4b-4, the latter exhibit defects in root development. The fulllength transcript of TRM4B and its 3' fragment downstream of the T-DNA insertion sites are greatly decreased in trm4b-3 and undetectable in trm4b-4, implying that trm4b-3 and trm4b-4 could be reduction-of function and loss-of-function mutants, respectively [Cui 2017]
Cloning in Arabidopsis thaliana: trm4a and trm4b, phylogenetic analysis [Burgess 2015]
Names used in Arabidopsis thaliana: TRM4 [Burgess 2015]; TRM4A [Burgess 2015]; TRM4B [Burgess 2015, Cui 2017]; M5C RNA methyltransferase [Cui 2017]; RNA (cytosine-5)-methyltransferase [Cui 2017]; tRNA-specific methyltransferase 4B [Cui 2017]

Protein in Schizosaccharomyces pombe: trm4b (O13935), trm4a (Q9HGQ2) [Liu 2017]
Natural substrates and products in Schizosaccharomyces pombe: S-adenosyl-L-methionine + cytosine34 in tRNA -> S-adenosyl-L-homocysteine + 5-methylcytosine34 in tRNA [Liu 2017]; S-adenosyl-L-methionine + cytosine34 in tRNAPro(CGG) -> S-adenosyl-L-homocysteine + 5-methylcytosine34 in tRNAPro(CGG) [Liu 2017]; S-adenosyl-L-methionine + cytosine48 in tRNA -> S-adenosyl-L-homocysteine + 5-methylcytosine48 in tRNA [Liu 2017]; S-adenosyl-L-methionine + cytosine48 in tRNALeu(CAA) -> S-adenosyl-L-homocysteine + 5-methylcytosine48 in tRNALeu(CAA) [Liu 2017]; S-adenosyl-L-methionine + cytosine49 in tRNA -> S-adenosyl-L-homocysteine + 5-methylcytosine49 in tRNA [Liu 2017]; S-adenosyl-L-methionine + cytosine49 in tRNAPro(CGG) -> S-adenosyl-L-homocysteine + 5-methylcytosine49 in tRNAPro(CGG) [Liu 2017]; S-adenosyl-L-methionine + cytosine50 in tRNA -> S-adenosyl-L-homocysteine + 5-methylcytosine50 in tRNA [Liu 2017]; S-adenosyl-L-methionine + cytosine50 in tRNAPro(CGG) -> S-adenosyl-L-homocysteine + 5-methylcytosine50 in tRNAPro(CGG) [Liu 2017]
Substrates and products in Schizosaccharomyces pombe: C34 methylation depends on Trm4a in both tRNALeuCAA and tRNAProCGG. Substrate specificity, comparison to trm4b, overview [Liu 2017]; Trm4b is active on the wild-type tRNA, its activity is slightly enhanced on C34A and completely abrogated on C49A, indicating that Trm4b has in vitro activity on tRNAProCGG and is specific for C49, which is in agreement with in vivo methylation data. Substrate specificity, comparison to trm4a, overview [Liu 2017]
Cofactors in Schizosaccharomyces pombe: S-adenosyl-L-methionine [Liu 2017]
Metals and ions in Schizosaccharomyces pombe: Mg2+ (required) [Liu 2017]
Function in Schizosaccharomyces pombe: evolution (phylogenetic tree of Trm4/ NSun2 homologues, overview. Enzyme Trm4a is responsible for in vivo methylation of C34 and C48 methylation, whereas Trm4b methylates C49 and C50, tRNAProCGG is the only tRNA methylated by both Trm4a and Trm4b. Schizosaccharomyces pombe shows an unusual separation of activities of the NSun2/Trm4 enzymes that are united in a single enzyme in other eukaryotes like humans, mice and Saccharomyces cerevisiae) [Liu 2017]; evolution (phylogenetic tree of Trm4/ NSun2 homologues, overview. In contrast to most other organisms, fission yeast Schizosaccharomyces pombe carries two Trm4/NSun2 homologues, Trm4a (SPAC17D4.04) and Trm4b (SPAC23C4.17). Enzyme Trm4a is responsible for in vivo methylation of C34 and C48 methylation, whereas Trm4b methylates C49 and C50, tRNAProCGG is the only tRNA methylated by both Trm4a and Trm4b. Schizosaccharomyces pombe shows an unusual separation of activities of the NSun2/Trm4 enzymes that are united in a single enzyme in other eukaryotes like humans, mice and Saccharomyces cerevisiae) [Liu 2017]; malfunction (the absence of Trm4a, but not Trm4b, causes a mild resistance of Schizosaccharomyces pombe to calcium chloride. Absence of Trm4a, but not Trm4b, causes a mild resistance of Schizosaccharomyces pombe to calcium chloride. In trm4aDELTA mutants, the C34 methylation level drops to background levels (8%), whereas C49 methylation remains at 82%. m5C34 is at 94% in trm4bDELTA mutant, and m5C49 drops to 9%, thus confirming that Trm4a is responsible for m5C34 and Trm4b for m5C49 on tRNAProCGG in vivo) [Liu 2017]; malfunction (the absence of Trm4a, but not Trm4b, causes a mild resistance of Schizosaccharomyces pombe to calcium chloride. In trm4aDELTA mutants, the C34 methylation level drops to background levels (8%), whereas C49 methylation remains at 82%. m5C34 is at 94% in trm4bDELTA mutant, and m5C49 drops to 9%, thus confirming that Trm4a is responsible for m5C34 and Trm4b for m5C49 on tRNAProCGG in vivo) [Liu 2017]; physiological function (enzymes of the cytosine-5 RNA methyltransferase Trm4/NSun2 family methylate tRNAs at C48 and C49 in multiple tRNAs, as well as C34 and C40 in selected tRNAs. Trm4a is responsible for all C48 methylation, which lies in the tRNA variable loop, as well as for C34 in tRNALeuCAA and tRNAProCGG, which are at the anticodon wobble position. Trm4a displays intron-dependent methylation of C34) [Liu 2017]; physiological function (Enzymes of the cytosine-5 RNA methyltransferase Trm4/NSun2 family methylate tRNAs at C48 and C49 in multiple tRNAs, as well as C34 and C40 in selected tRNAs. Trm4b methylates C49 and C50, which both lie in the TPsiC-stem. Trm4b activity of methylation of C34 is independent of the intron) [Liu 2017]
Variants in Schizosaccharomyces pombe: generation of trm4a and trm4a/trm4b deletion mutants, tRNA methylome of wild-type, trm4aDELTA, trm4bDELTA, and trm4aDELTA/trm4bDELTA as determined by genome-wide high-throughput bisulfite sequencing, overview [Liu 2017]; generation of trm4b and trm4a/trm4b deletion mutants, tRNA methylome of wild-type, trm4aDELTA, trm4bDELTA, and trm4aDELTA/trm4bDELTA as determined by genome-wide high-throughput bisulfite sequencing, overview [Liu 2017]
pH optimum in Schizosaccharomyces pombe: 7.5 (assay at) [Liu 2017]
Temperature optimum in Schizosaccharomyces pombe: 30 °C (assay at) [Liu 2017]
Names used in Schizosaccharomyces pombe: TRM4A [Liu 2017]; TRM4B [Liu 2017]

Protein in Mus musculus: Trdmt1 (O55055) [Gkatza 2019, Flores 2017]
Cofactors in Mus musculus: S-adenosyl-L-methionine [Gkatza 2019, Flores 2017]
Function in Mus musculus: malfunction (exposure to oxidative stress efficiently repressed NSUN2, causing a reduction of methylation at specific tRNA sites. Loss of NSUN2 alters the biogenesis of tRNA-derived noncoding fragments (tRFs) in response to stress, leading to impaired regulation of protein synthesis. The intracellular accumulation of a specific subset of tRFs correlates with the dynamic repression of global protein synthesis. Disruption of the Nsun2 gene in mice causes global hypomethylation of tRNAs and a developmental growth retardation. The abnormal development of tissues including brain and skin is the result of impaired stem cell differentiation. The expression of NSUN2 is highly dynamic within tissues. For instance, NSUN2 is absent in quiescent stem cells in hair follicle bulges (BGs), steadily increases in progenitor cells in the hair germ, and is highest in the growing (anagen) hair bulb) [Gkatza 2019]; metabolism (enzyme NSUN2 plays a central role in regulation of the stress response pathway, detailed overview. tRNAs play multiple regulatory roles in the adaptation of protein synthesis to the cellular stress response) [Gkatza 2019]; physiological function (the cytosine-5 RNA methyltransferase NSUN2 is a sensor for external stress stimuli. NSUN2-driven RNA methylation is functionally required to adapt cell cycle progression to the early stress response. The nucleolus, where NSUN2 resides, can act as a stress sensor. Dynamic changes of site-specific Methylcytosine (m5C) levels require NSUN2. m5C is required to balance anabolic and catabolic pathways during the stress response) [Gkatza 2019]; malfunction loss-of-function mutations in the NSUN2 gene in both mouse and human cause growth retardation and neurodevelopmental deficits including microcephaly, as well as defects in cognition and motor function. Loss of NSUN2-mediated methylation of tRNA increases their endonucleolytic cleavage by angiogenin, and 5' tRNA fragments accumulate in Nsun2-/- brains. Neural differentiation of NES cells is impaired by both NSUN2 depletion and the presence of angiogenin. Since repression of NSUN2 also inhibits neural cell migration toward the chemoattractant fibroblast growth factor 2, the impaired differentiation capacity in the absence of NSUN2 may be driven by the inability to efficiently respond to growth factors. Upper-layer neurons are decreased in Nsun2 knockout brains, phenotype, detailed overview. In the developing Nsun2-/- mouse cerebral cortex, intermediate progenitors accumulate and upper-layer neurons decrease. .Loss of NSUN2-mediated methylation of tRNA increases their endonucleolytic cleavage by angiogenin, and 5' tRNA fragments accumulate in Nsun2 -/- brains [Flores 2017]
Function in Mus musculus: physiological function cytosine-5 methylation in RNA is mediated by a large protein family of conserved RNA:m5C-methyltransferases. NSUN2 is one member of this family and methylates the vast majority of tRNAs as well as a small number of other non-coding (ncRNAs) and coding RNAs (cRNAs). The correct deposition of m5C into RNAs is essential for normal development. Cytosine-5 RNA methylation regulates neural stem cell differentiation and motility. The correct deposition of m5C into RNAs is essential for normal development [Flores 2017]
Expression in Mus musculus: down-regulated (exposure to oxidative stress efficiently repressed NSUN2, causing a reduction of methylation at specific tRNA sites. Nucleophosmin (NPMI) is a marker for nucleolar stress, and a rapid, strong down-regulation of both NPMI and NSUN2 is observed upon arsenite treatment. Additional NSUN family members residing in the mitochondria (NSUN3, NSUN4) and cytoplasm (NSUN6) are similarly repressed in response to arsenite stress) [Gkatza 2019]
Localisation in Mus musculus: nucleolus [Gkatza 2019, Flores 2017]
Source tissue in Mus musculus: brain [Gkatza 2019, Flores 2017]; fibroblast [Gkatza 2019, Flores 2017]; follicular stem cell [Gkatza 2019]; hair follicle [Gkatza 2019]; skin [Gkatza 2019]; cerebral cortex reduction of upper-layer neurons in the Nsun2 -/- cortex, mouse brain cortex at E18.5 showing the location of the indicated markers [Flores 2017]; nucleolar expression of NSUN2 overlaps with SOX1, a marker for early neuroepithelial progenitors in the neural tube. NSUN2 is expressed in early neuroectodermal cells that are capable of differentiating into various region-specific neuronal and glial cell types [Flores 2017]; neural stem cell [Flores 2017]; neuron [Flores 2017]
Variants in Mus musculus: generation of NSUN2 knockout mice (homozygous Nsun2Gt[D014D11]Wrs) [Gkatza 2019]
Application in Mus musculus: changes in tRNA methylation profiles are sufficient to specify cellular metabolic states and efficiently adapt protein synthesis rates to cell stress [Gkatza 2019]
Names used in Mus musculus: cytosine-5 RNA methyltransferase [Gkatza 2019]; NSUN2 [Gkatza 2019, Flores 2017]; TRDMT1 [Gkatza 2019, Flores 2017]

References:
[Motorin 1999] Motorin, Y.; Grosjean, H. Multisite-specific tRNA:m5C-methyltransferase (Trm4) in yeast Saccharomyces cerevisiae: identification of the gene and substrate specificity of the enzyme (1999), RNA, 5, 1105-1118.
[King 2002] King, M.Y.; Redman, K.L. RNA methyltransferases utilize two cysteine residues in the formation of 5-methylcytosine (2002), Biochemistry, 41, 11218-11225.
[Redman 2006] Redman, K.L. Assembly of protein-RNA complexes using natural RNA and mutant forms of an RNA cytosine methyltransferase (2006), Biomacromolecules, 7, 3321-3326.
[Strobel 1986] Strobel, M.C.; Abelson, J. Effect of intron mutations on processing and function of Saccharomyces cerevisiae SUP53 tRNA in vitro and in vivo (1986), Mol. Cell. Biol., 6, 2663-2673.
[Jiang 1997] Jiang, H.Q.; Motorin, Y.; Jin, Y.X.; Grosjean, H. Pleiotropic effects of intron removal on base modification pattern of yeast tRNAPhe: an in vitro study (1997), Nucleic Acids Res., 25, 2694-2701.
[Brzezicha 2006] Brzezicha, B.; Schmidt, M.; Makalowska, I.; Jarmolowski, A.; Pienkowska, J.; Szweykowska-Kulinska, Z. Identification of human tRNA:m5C methyltransferase catalysing intron-dependent m5C formation in the first position of the anticodon of the pre-tRNA Leu(CAA) (2006), Nucleic Acids Res., 34, 6034-6043.
[Walbott 2007] Walbott, H.; Husson, C.; Auxilien, S.; Golinelli-Pimpaneau, B. Cysteine of sequence motif VI is essential for nucleophilic catalysis by yeast tRNA m5C methyltransferase (2007), RNA, 13, 967-973.
[Moon 2014] Moon, H.J.; Redman, K.L. Trm4 and Nsun2 RNA:m5C methyltransferases form metabolite-dependent, covalent adducts with previously methylated RNA (2014), Biochemistry, 53, 7132-7144.
[Burgess 2015] Burgess, A.; David, R.; Searle, I. Conservation of tRNA and rRNA 5-methylcytosine in the kingdom Plantae (2015), BMC Plant Biol., 15, 199.
[Preston 2013] Preston, M.; DSilva, S.; Kon, Y.; Phizicky, E. TRNAHis 5-methylcytidine levels increase in response to several growth arrest conditions in Saccharomyces cerevisiae (2013), RNA, 19, 243-256.
[Cui 2017] Cui, X.; Liang, Z.; Shen, L.; Zhang, Q.; Bao, S.; Geng, Y.; Zhang, B.; Leo, V.; Vardy, L.A.; Lu, T.; Gu, X.; Yu, H. 5-Methylcytosine RNA methylation in Arabidopsis thaliana (2017), Mol. Plant, 10, 1387-1399 .
[Liu 2017] Liu, R.; Long, T.; Li, J.; Li, H.; Wang, E. Structural basis for substrate binding and catalytic mechanism of a human RNA m5C methyltransferase NSun6 (2017), Nucleic Acids Res., 45, 6684-6697 .
[Gkatza 2019] Gkatza, N.A.; Castro, C.; Harvey, R.F.; Heiss, M.; Popis, M.C.; Blanco, S.; Borneloev, S.; Sajini, A.A.; Gleeson, J.G.; Griffin, J.L.; West, J.A.; Kellner, S.; Willis, A.E.; Dietmann, S.; Frye, M. Cytosine-5 RNA methylation links protein synthesis to cell metabolism (2019), PLoS Biol., 17, e3000297 .
[Flores 2017] Flores, J.V.; Cordero-Espinoza, L.; Oeztuerk-Winder, F.; Andersson-Rolf, A.; Selmi, T.; Blanco, S.; Tailor, J.; Dietmann, S.; Frye, M. Cytosine-5 RNA methylation regulates neural stem cell differentiation and motility (2017), Stem Cell Reports, 8, 112-124 .